OptFlux repository model iJK849: serine degradation
Organism: an organism that the file does not name
1 reaction.

1. serine ammonia-lyase (SERNH3LY)
   ser => pyr + Ammonia  (compartment p)